Automatic matches of the figure's words to Homo sapiens gene names (unchecked): PRKAR1B, PRKAR2B, PRKAR1A, SLC25A33, PRKAR2A, PRKACB, PRKACG, RORC, PRKACA

Caption: Model for the mechanism of dietary restriction (DR). In this proposed model, DR inhibits the three protein kinases Tor, protein kinase A (PKA), and Sch9. This inhibition results in increased levels of respiration and activation of the stress response proteins Msn2/4. Inhibition of Msn2/4 results in loss of activity of Pnc1, a nicotinamide deaminase. Both events lead to the activation of Sir2, which then affects aging by inhibiting ERC formation and by an unknown pathway. Inhibition of the three kinases may also result in altered translation levels as well as higher levels of autophagy. The cumulative effect of all events is the extension of life span. The asterisks indicate that the relevance of these branches of the pathway is in question among different research groups. The pound sign indicates where a role for autophagy in regulating yeast replicative life span is possible but not formally demonstrated. ERCs, extrachromosomal ribosomal DNA circles.
Paper: Replicative Aging in Yeast. K.A. Steinkraus, et al. Annu Rev Cell Dev Biol. ;24:29-54. PMC2730916, Figure 5
Pathway figure: Model for the mechanism of dietary restriction (DR)
